Galactose metabolism in Corynebacterium tuberculostearicum
Subsystem of Corynebacterium tuberculostearicum strain DSM 44922 (BioModels MODEL2407310001), a genome-scale metabolic model of Corynebacterium tuberculostearicum. It holds 4 reactions and 6 genes.
The model assigns no subsystems; reactions are grouped by the KEGG pathway of their KEGG reaction, so a group may be only a fragment of its pathway.

1. Galactokinase, EC 2.7.1.6
   ATP + D-Galactose <-> ADP + Alpha-D-Galactose 1-phosphate + H+  (cytosol)
   Genes: WP_179387473.1

2. Galactose 1 phosphate uridylyltransferase, EC 2.7.7.10, 2.7.7.64
   Alpha-D-Galactose 1-phosphate + H+ + UTP <-> Diphosphate + UDPgalactose  (cytosol)
   Genes: WP_005326682.1 or WP_040425276.1

3. UDPglucose 4-epimerase, EC 5.1.3.2
   UDPglucose <-> UDPgalactose  (cytosol)
   Genes: WP_179386604.1 or I6I74_RS02045

4. UTP-glucose-1-phosphate uridylyltransferase (irreversible), EC 2.7.7.64, 2.7.7.9
   D-Glucose 1-phosphate + H+ + UTP -> Diphosphate + UDPglucose  (cytosol)
   Genes: WP_179386230.1

Genes: WP_179387473.1, WP_005326682.1, WP_040425276.1, WP_179386230.1, WP_179386604.1, I6I74_RS02045